Regulation of Wnt canonical and calcium-dependent pathway molecules in microstructured Ti surfaces
Role of non-canonical Wnt signaling in osteoblast maturation on microstructured titanium surfaces. Rene Olivares-Navarrete, et al. Acta Biomater. ;7(6):2740-2750. PMC4287412, F9

Schematic of regulation of Wnt canonical and calcium-dependent pathway molecules in microstructured Ti surfaces. Comparison of regulation of canonical (left) and calcium-dependent (right) Wnt signaling pathways in cells grown on PT and modSLA surfaces. Green arrow indicates upregulation and red arrow indicates downregulation of expression on modSLA surfaces in comparison to PT surfaces.

Automatic matches of the figure's words to Homo sapiens gene names (unchecked): SFRP1, WNT5A, SOST, WNT3A, DKK1, DKK2, APC, ROR2
Automatic matches of the figure's words to Mus musculus gene names (unchecked): Sfrp1, Wnt5a, Sost, Wnt3a, Dkk1, Dkk2, Apc, Ror2
